# CDK2AP1
Type: protein
Organism: Homo sapiens
Identifier: O14519
Protein name: Cyclin-dependent kinase 2-associated protein 1

Curated causal relations that act on it:
1. IKBKE (Inhibitor of nuclear factor kappa-B kinase subunit epsilon) acts, with unknown effect, on CDK2AP1 by phosphorylation at Ser46 (LSDYGPPsLGYTQGT).
  Evidence (PMID 22427660; in vitro): CDK2AP1 is phosphorylated at a conserved Ser-46 site in the N-terminal "intrinsically disordered" region by IkappaB kinase epsilon.